artemisinin
Cricetulus griseus, Comparative Toxicogenomics Database, MeSH C031327

Interactions in context:
- artemisinin inhibits the reaction [Doxycycline results in increased activity of RORC protein] (PMID 30818834)
